# (GlcA)1 (GlcNAc)1
KEGG glycan G10008

Properties:
* Mass: 397.3
* Composition: (GlcA)1 (GlcNAc)1

Pathways:
* Glycosaminoglycan degradation (map00531)

Cross-references:
* CCSD
* GlyTouCan: G35674CY
* JCGGDB: JCGG-STR015100
